MNXR185870: reaction in the MetaNetX namespace

Reaction: H(+) (MNXM1) + dehydroalanine residue (MNXM727952) + pyridinium-3-carboxylate-5-thiocarboxylate mononucleotide (MNXM745495) = S-[5-carboxy-1-(5-O-phospho-beta-D-ribofuranosyl)pyridinium-3-carbonyl]-L-cysteine residue (MNXM742096)
Mass and charge balanced.

The same reaction in each source database:
- MetaCyc RXN-19045: a [LarE]-S-[5-carboxy-1-(5-O-phosphono-beta-D-ribofuranosyl)pyridin-1-ium-3-carbonyl]-L-cysteine => a [LarE]-dehydroalanine + pyridin-1-ium-3-carboxylate-5-thiocarboxylate mononucleotide
- ModelSEED rxn44676: CPD-20511 = 2 H+ + Thyroglobulin-aminoacrylates + PCTMN
